# 4'-Hydroxyisoflavone
KEGG compound C22375

## Properties
- Formula: C15H10O3
- Exact mass: 238.0630
- Mol weight: 238.24

## Reactions
- S-Adenosyl-L-methionine + 4'-Hydroxyisoflavone <=> S-Adenosyl-L-homocysteine + 4'-Methoxyisoflavone (R07331, EC 2.1.1.46)

## Comment
- Generic compound in reaction hierarchy

## Cross-references
- PubChem: 497619735
